Oxidized Cypridina luciferin (cpd02420) in ModelSEED biochemistry

formula C21H28N7O, charge 1, mass 394.0; SMILES CC[C@H](C)C(=O)Nc1ncc(-c2c[nH]c3ccccc23)nc1CCC[NH+]=C(N)N; InChIKey PSYJEEMZZIZTSR-ZDUSSCGKSA-O

Synonyms: Cypridina oxyluciferin; amino({3-[6-(1H-indol-3-yl)-3-{[(2S)-2-methylbutanoyl]amino}pyrazin-2-yl]propyl}amino)methaniminium; oxidised Cypridina luciferin cation; oxidized Cypridina luciferin cation; oxidized Cypridina luciferin(1+)

KEGG C03887; MetaCyc OXIDIZED-CYPRIDINA-LUCIFERIN; ChEBI 58059

Formed in:
- O2 + Cypridina luciferin <=> CO2 + Oxidized Cypridina luciferin + hn (rxn06571, EC 1.13.12.6)
- O2 + Cypridina luciferin <=> CO2 + Oxidized Cypridina luciferin + Sulfur-Acceptors (rxn49505)